An enzyme

## Reaction
polyvinyl alcohol + ferricytochrome c = oxidized polyvinyl alcohol + ferrocytochrome c + H+

## Reactions in KEGG
Polyvinyl alcohol + Ferricytochrome c <=> Oxidized polyvinyl alcohol + Ferrocytochrome c + H+ (R03136)

## Substrates
polyvinyl alcohol; ferricytochrome c

## Products
oxidized polyvinyl alcohol; ferrocytochrome c; H+

The enzyme described above: polyvinyl alcohol dehydrogenase (cytochrome)
EC 1.1.2.6
Class: Oxidoreductases > Acting on the CH-OH group of donors > With a cytochrome as acceptor
Systematic name: polyvinyl alcohol:ferricytochrome-c oxidoreductase
Also called: PVA dehydrogenase; PVADH

## Comment
A quinoprotein. The enzyme is involved in bacterial polyvinyl alcohol degradation. Some Gram-negative bacteria degrade polyvinyl alcohol by importing it into the periplasmic space, where it is oxidized by polyvinyl alcohol dehydrogenase, an enzyme that is coupled to the respiratory chain via cytochrome c. The enzyme contains a pyrroloquinoline quinone cofactor.

## Orthologs
polyvinyl alcohol dehydrogenase (cytochrome) (pvadh, K05889)

## History
EC 1.1.2.6 created 1989 as EC 1.1.99.23, transferred 2010 to EC 1.1.2.6

## References
Shimao M et al. Existence of a novel enzyme, pyrroloquinoline quinone-dependent polyvinyl alcohol dehydrogenase, in a bacterial symbiont, Pseudomonas sp. strain VM15C. Appl Environ Microbiol 51:268-75 (1986) PMID:3513704
Shimao M et al. Pyrroloquinoline Quinone-Dependent Cytochrome Reduction in Polyvinyl Alcohol-Degrading Pseudomonas sp. Strain VM15C. Appl Environ Microbiol 55:275-278 (1989) PMID:16347841
Mamoto R et al. Cloning and expression of soluble cytochrome c and its role in polyvinyl alcohol  degradation by polyvinyl alcohol-utilizing Sphingopyxis sp. strain 113P3. J Biosci Bioeng 105:147-51 (2008) PMID:18343342
Hirota-Mamoto R et al. Cloning and expression of the gene for periplasmic poly(vinyl alcohol) dehydrogenase from Sphingomonas sp. strain 113P3, a novel-type quinohaemoprotein alcohol dehydrogenase. Microbiology 152:1941-9 (2006) PMID:16804170
Hu X et al. The pva operon is located on the megaplasmid of Sphingopyxis sp. strain 113P3 and is constitutively expressed, although expression is enhanced by PVA. Appl Microbiol Biotechnol 78:685-93 (2008) PMID:18214469
Kawai F and Hu X. Biochemistry of microbial polyvinyl alcohol degradation. Appl Microbiol Biotechnol 84:227-37 (2009) PMID:19590867
